PhomYb, Oxidase (MITE MITE0000395; uniprot A0A142I729, genpept AMR44281.1)

Organism: Phomopsis leptostromiformis
Cluster: phomopsin A, phomopsin B, phomopsin E (MIBiG BGC0001398)
UstYa family oxidase

Reaction 1: cyclization, oxidation. Macrocyclisation
  CC[C@H](C)[C@H](NC(=O)[C@@H]1CCCN1C(=O)[C@@H](NC(=O)[C@@H](NC(=O)[C@@H](N)Cc1cc(O)c(O)c(Cl)c1)C(C)C)[C@@H](C)CC)C(=O)N[C@@H](CC(=O)O)C(=O)O => C=C(C)[C@@H]1NC(=O)[C@@H](N)Cc2cc(Cl)c(O)c(c2)O[C@](C)(CC)[C@@H](C(=O)N2CCC[C@H]2C(=O)N[C@H](C(=O)N[C@@H](CC(=O)O)C(=O)O)[C@@H](C)CC)NC1=O [intermediate]
  reaction SMARTS: CC[C@H](C)[C@H](NC(=O)[C@@H]1CCCN1C(=O)[C@@H](NC(=O)[C@@H](NC(=O)[C@@H](N)Cc1cc(O)c(O)c(Cl)c1)C(C)C)[C@@H](C)CC)C(=O)N[C@@H](CC(=O)O)C(=O)O>>C=C(C)[C@@H]1NC(=O)[C@@H](N)Cc2cc(Cl)c(O)c(c2)O[C@](C)(CC)[C@@H](C(=O)N2CCC[C@H]2C(=O)N[C@H](C(=O)N[C@@H](CC(=O)O)C(=O)O)[C@@H](C)CC)NC1=O
  evidence: Knock-out studies; doi:10.1002/anie.202111076

References: doi:10.1002/anie.202111076